RHEA:61336: protoporphyrin IX(in) + ATP + H2O = protoporphyrin IX(out) + ADP + phosphate + H(+)

Participants:
- protoporphyrin IX [protoporphyrin(2−)] (inside): CHEBI:57306; formula C34H32N4O4, charge -2; SMILES C=CC1=C(C)c2cc3[nH]c(cc4nc(cc5[nH]c(cc1n2)c(C)c5CCC(=O)[O-])C(CCC(=O)[O-])=C4C)c(C)c3C=C
- ATP [ATP(4−)]: CHEBI:30616; formula C10H12N5O13P3, charge -4; SMILES Nc1ncnc2c1ncn2[C@@H]1O[C@H](COP(=O)([O-])OP(=O)([O-])OP(=O)([O-])[O-])[C@@H](O)[C@H]1O
- H2O [water]: CHEBI:15377; formula H2O, charge 0; SMILES O
- protoporphyrin IX [protoporphyrin(2−)] (outside): CHEBI:57306; formula C34H32N4O4, charge -2; SMILES C=CC1=C(C)c2cc3[nH]c(cc4nc(cc5[nH]c(cc1n2)c(C)c5CCC(=O)[O-])C(CCC(=O)[O-])=C4C)c(C)c3C=C
- ADP [ADP(3−)]: CHEBI:456216; formula C10H12N5O10P2, charge -3; SMILES Nc1ncnc2c1ncn2[C@@H]1O[C@H](COP(=O)([O-])OP(=O)([O-])[O-])[C@@H](O)[C@H]1O
- phosphate [hydrogenphosphate]: CHEBI:43474; formula HO4P, charge -2; SMILES O=P([O-])([O-])O
- H(+) [hydron]: CHEBI:15378; formula H, charge 1; SMILES [H+]
Reaction SMILES (left to right): C=CC1=C(C)C2=N/C1=C\C1=C(C)C(CCC(=O)[O-])=C(/C=C3\N=C(/C=C4\N/C(=C\2)C(C=C)=C4C)C(C)=C3CCC(=O)[O-])N1.NC1=NC=NC2=C1N=CN2[C@@H]1O[C@H](COP(=O)([O-])OP(=O)([O-])OP(=O)([O-])[O-])[C@@H](O)[C@H]1O.[H]O[H]>>C=CC1=C(C)C2=N/C1=C\C1=C(C)C(CCC(=O)[O-])=C(/C=C3\N=C(/C=C4\N/C(=C\2)C(C=C)=C4C)C(C)=C3CCC(=O)[O-])N1.NC1=NC=NC2=C1N=CN2[C@@H]1O[C@H](COP(=O)([O-])OP(=O)([O-])[O-])[C@@H](O)[C@H]1O.O=P([O-])([O-])O.[H+]
Status: approved, transport across a membrane, chemically balanced.

Enzymes curated in Swiss-Prot (5 proteins, 5 organisms):
- Homo sapiens (Human): ABCB6, ATP-binding cassette sub-family B member 6 (Q9NP58; physiological direction left-to-right; experimental; PMID:23792964, PMID:33007128)
- Mus musculus (Mouse): Abcb6, ATP-binding cassette sub-family B member 6 (Q9DC29; physiological direction left-to-right; experimental; PMID:27507172)
- Mesocricetus auratus (Golden hamster): ABCB6, ATP-binding cassette sub-family B member 6 (A0A125QXJ1; physiological direction left-to-right; by similarity)
- Rattus norvegicus (Rat): Abcb6, ATP-binding cassette sub-family B member 6 (O70595; physiological direction left-to-right; by similarity)
- Xenopus tropicalis (Western clawed frog) (Silurana tropicalis): abcb6, ATP-binding cassette sub-family B member 6 (Q08D64; physiological direction left-to-right; by similarity)

Literature: PMID:20705604, PMID:27507172, PMID:15546952, PMID:15044468
